MNXR179536: RXN-8401

Reaction: trichloromethyl(.) + Cofactors + chloride = CPD-842 + Reduced-cofactors
Not balanced or not checked.
Compounds:
- trichloromethyl(.) (MNXM1112470; chebi:30737), CCl3, charge 0, SMILES Cl[C](Cl)Cl
- Cofactors (MNXM499666; seedM:cpd29746)
- chloride (MNXM735978; chebi:17996), Cl, charge -1, SMILES [Cl-]
- CPD-842 (MNXM507063; seedM:cpd29739)
- Reduced-cofactors (MNXM681089; seedM:cpd29748)

The same reaction in each source database:
- ModelSEED rxn30961 (RXN-8401; reac_1092): CPD-842 + Reduced-cofactors = Cl- + trichloromethyl radical + Cofactors
